Therapeutic targeting of the canonical WNT pathway
Targeting the WNT Signaling Pathway in Cancer Therapeutics. David Tai, et al. Oncologist. 2015 Oct;20(10):1189-1198. PMC4591954, F1

Therapeutic targeting of the canonical WNT pathway. The WNT signaling pathway plays an essential role in regulating self-renewal of the cancer stem cell population and tumorigenesis by enhancing cellular proliferation and survival. When WNT ligands are not present (left), β-catenin is phosphorylated, ubiquitinated, and marked for degradation by the destruction complex that is composed of Axin, adenomatous polyposis coli (APC), and glycogen synthase kinase 3β (GSK3β). This results in the association of the repression complex HDAC, Groucho, and TCF/LEF, which prevents WNT-dependent transcription. The binding of WNT ligand to the frizzled receptor (right) activates dishevelled (DVL). This leads to the inactivation of the destruction complex and subsequent translocation of β-catenin into the nucleus and to WNT-dependent transcription. Many different compounds are currently under preclinical (blue) and clinical (red) development that target many different components of the WNT pathway to inhibit WNT-dependent tumor growth. A detailed description of the inhibitors under development is shown in .Abbreviations: CBP, CREB binding protein; CK1, casein kinase 1; DKK, dickkopf-related protein; HDAC, histone deacetylase inhibitors; LEF, lymphoid enhancer factor; LRP, low-density lipoprotein receptor-related protein; TCF, T cell transcription factor; Ub, ubiquitin.

Possible Homo sapiens genes, matched automatically to the figure's text: TNKS, GSK3B, APC, CTNNB1, CD44, LGR5
